tetradecanoate + reduced [NADPH--hemoprotein reductase] + O2 = 7-hydroxytetradecanoate + oxidized [NADPH--hemoprotein reductase] + H2O + H(+)
Rhea reaction RHEA:76727

Left side:
- tetradecanoate: CHEBI:30807; formula C14H27O2, charge -1; SMILES CCCCCCCCCCCCCC(=O)[O-]
- reduced [NADPH--hemoprotein reductase]: GENERIC:11964; reactive part FMNH2 (CHEBI:57618)
- O2 [dioxygen]: CHEBI:15379; formula O2, charge 0; SMILES O=O
Right side:
- 7-hydroxytetradecanoate [7-hydroxymyristate]: CHEBI:195419; formula C14H27O3, charge -1; SMILES CCCCCCCC(O)CCCCCC(=O)[O-]
- oxidized [NADPH--hemoprotein reductase]: GENERIC:11965; reactive part FMN (CHEBI:58210)
- H2O [water]: CHEBI:15377; formula H2O, charge 0; SMILES O
- H(+) [hydron]: CHEBI:15378; formula H, charge 1; SMILES [H+]
Reaction SMILES (left to right): CCCCCCCCCCCCCC(=O)[O-].CC1=C(C)C=C2C(=C1)NC1=C(NC(=O)NC1=O)N2C[C@H](O)[C@H](O)[C@H](O)COP(=O)([O-])[O-].O=O>>CCCCCCCC(O)CCCCCC(=O)[O-].CC1=C(C)C=C2C(=C1)/N=C1/C(=O)[N-]C(=O)N=C1N2C[C@H](O)[C@H](O)[C@H](O)COP(=O)([O-])[O-].[H]O[H].[H+]
Status: approved, chemically balanced.

Enzymes curated in Swiss-Prot (6 proteins, 6 organisms):
- Aspergillus kawachii (strain NBRC 4308) (White koji mold) (Aspergillus awamori var. kawachi): CYP505E5, Self-sufficient cytochrome P450 monooxygenase CYP505E5 (G7XMT1; physiological direction left-to-right; experimental; PMID:36607403)
- Aspergillus niger: CYP505E5, Self-sufficient cytochrome P450 monooxygenase CYP505E5 (A0A100IM63; physiological direction left-to-right; experimental; PMID:36607403)
- Aspergillus niger (strain ATCC MYA-4892 / CBS 513.88 / FGSC A1513): CYP505E1, Self-sufficient cytochrome P450 monooxygenase CYP505E1 (A2QLV1; physiological direction left-to-right; experimental; PMID:36607403)
- Aspergillus terreus (strain NIH 2624 / FGSC A1156): CYP505E3, Self-sufficient cytochrome P450 monooxygenase CYP505E3 (Q0D1W9; physiological direction left-to-right; experimental; PMID:32147902, PMID:36607403)
- Penicillium expansum (Blue mold rot fungus): CYP505E4, Self-sufficient cytochrome P450 monooxygenase CYP505E4 (A0A0A2J1Z6; physiological direction left-to-right; experimental; PMID:36607403)
- Penicillium freii: CYP505E4, Self-sufficient cytochrome P450 monooxygenase CYP505E4 (A0A101MN42; physiological direction left-to-right; experimental; PMID:36607403)

Literature: PMID:32147902, PMID:36607403
